EML4 (Homo sapiens): relations recorded in Comparative Toxicogenomics Database
Pathway Commons computed the links between genes from records about chemicals. Many just mean that two genes share a chemical or a treatment in the cited papers.

EML4 has its expression controlled by INS [PMID 28628672]; NOG [PMID 27188386].
EML4 has its state changed by OGA.
EML4 is affected by (-)-epigallocatechin 3-gallate [PMID 22079256]; 17beta-estradiol [PMID 31614463]; 2,3,7,8-tetrachlorodibenzodioxine [PMID 20106945, 21632981, 33387578]; 3-isobutyl-1-methyl-7H-xanthine [PMID 28628672]; Arsenic Trioxide [PMID 25419056]; Bisphenol B [PMID 34186270]; CGP 52608 [PMID 28238834]; FR900359 [PMID 37730182]; Mecamylamine [PMID 12588870]; N(alpha)-methyl-L-tryptophan [PMID 31054353]; Nicotine [PMID 12588870]; Rosiglitazone [PMID 16982809]; aflatoxin B1 [PMID 27153756]; all-trans-retinoic acid [PMID 33167477]; alvespimycin [PMID 22912387]; aristolochic acid A [PMID 33212167]; benzene [PMID 19162166]; benzo[a]pyrene [PMID 20064835, 20106945, 21632981, 26001963, 27901495]; benzo[a]pyrene diol epoxide I [PMID 19150397, 20018196, 20382639]; benzo[e]pyrene [PMID 30157460]; bisphenol A [PMID 28628672, 37567409]; bisphenol F [PMID 34186270]; butanal [PMID 26079696]; caffeine [PMID 35688186]; copper(II) chloride [PMID 17211630].
EML4 is affected by copper(II) sulfate [PMID 19549813]; coumarin [PMID 35688186]; crizotinib [PMID 21502504, 22912387]; cyclosporin A [PMID 20106945, 25562108]; dexamethasone [PMID 28628672]; diuron [PMID 25152437, 35967413]; dorsomorphin [PMID 27188386]; doxorubicin [PMID 29803840]; enzyme inhibitor [PMID 23301498]; hydrogen peroxide [PMID 21179406]; indometacin [PMID 28628672]; ivermectin [PMID 32959892]; lead diacetate [PMID 22839698]; methapyrilene [PMID 30157460]; methylmercury chloride [PMID 23103053, 28001369]; nickel atom [PMID 24768652]; ochratoxin A [PMID 19287073]; paracetamol [PMID 21420995, 30723492]; phenylmercury acetate [PMID 26272509, 27188386]; potassium chromate [PMID 22079256]; ribonucleotide; silicon dioxide [PMID 25895662]; sodium arsenite [PMID 25199682, 25493608]; tert-butyl hydroperoxide [PMID 15336504]; titanium dioxide [PMID 34973136].
EML4 is affected by trichostatin A [PMID 15901671, 24935251, 26272509, 27188386]; tubocurarine [PMID 12588870]; valproic acid [PMID 15901671, 23179753, 24383497, 26272509, 27188386, 28001369]; zinc protoporphyrin [PMID 22839698]; zoledronic acid [PMID 20977926].
EML4 is in a complex with RORA.